Glycan: (Glc)1 (GlcA)1 (Man)2 (Xyl)1 (*)2
KEGG glycan G12840

Properties
- Composition: (Glc)1 (GlcA)1 (Man)2 (Xyl)1 (*)2

Cross-references
- GlyTouCan: G37709PL
- JCGGDB: JCGG-STR018805

References
- Xu X et al. Chemical structure of aeromonas gum--extracellular polysaccharide from Aeromonas nichidenii 5797. Carbohydr Res 339:1631-6 (2004) PMID:15183737
